RHEA:27421: alpha-farnesene synthase

Enzyme classification: EC 4.2.3.46, alpha-farnesene synthase
Equation: (2E,6E)-farnesyl diphosphate = (3E,6E)-alpha-farnesene + diphosphate
Left side:
- (2E,6E)-farnesyl diphosphate [2-trans,6-trans-farnesyl diphosphate(3−)]: CHEBI:175763; formula C15H25O7P2, charge -3; SMILES CC(C)=CCC/C(C)=C/CC/C(C)=C/COP(=O)([O-])OP(=O)([O-])[O-]
Right side:
- (3E,6E)-alpha-farnesene [(E,E)-α-farnesene]: CHEBI:10280; formula C15H24, charge 0; SMILES C=C/C(C)=C/C/C=C(\C)CCC=C(C)C
- diphosphate [diphosphate(3−)]: CHEBI:33019; formula HO7P2, charge -3; SMILES O=P([O-])([O-])OP(=O)([O-])O
Reaction SMILES (left to right): CC(C)=CCC/C(C)=C/CC/C(C)=C/COP(=O)([O-])OP(=O)([O-])[O-]>>C=C/C(C)=C/C/C=C(\C)CCC=C(C)C.O=P([O-])([O-])OP(=O)([O-])O
Status: approved, chemically balanced.
Gene Ontology function: GO:0052578 alpha-farnesene synthase activity
Cross-references: MetaCyc RXN-8574

Enzymes curated in Swiss-Prot (13 proteins, 10 organisms):
- Arabidopsis thaliana (Mouse-ear cress): TPS03, Terpenoid synthase 3, chloroplastic (A4FVP2; physiological direction left-to-right; experimental; PMID:20463089); TPS02, (E)-beta-ocimene synthase, chloroplastic (P0CJ43; experimental; PMID:20463089)
- Cucumis melo (Muskmelon): Alpha-farnesene synthase (B2KSJ6; experimental; PMID:18264780)
- Dictyostelium discoideum (Social amoeba): TPS5, Beta-pinacene synthase (Q54TW4; physiological direction left-to-right; experimental; PMID:27790999); TPS1, Terpene synthase 1 (Q55E23; physiological direction left-to-right; experimental; PMID:27790999)
- Dictyostelium purpureum (Slime mold): TPS11, Terpene synthase 11 (A0A385AJN0; physiological direction left-to-right; experimental; PMID:30254228); TPS6, Terpene synthase 6 (F0ZDD0; physiological direction left-to-right; experimental; PMID:30254228)
- Malus domestica (Apple) (Pyrus malus): AFS1, (E,E)-alpha-farnesene synthase (Q84LB2; experimental; PMID:14740213, PMID:17140613)
- Melampsora larici-populina (strain 98AG31 / pathotype 3-4-7) (Poplar leaf rust fungus): ILTPS1, IDS-like terpene synthase 1 (A0A858E4Y8; physiological direction left-to-right; experimental; PMID:32913319)
- Melampsora lini (Rust fungus) (Xyloma lini): ILTPS2, IDS-like terpene synthase 2 (A0A858EAD5; physiological direction left-to-right; experimental; PMID:32913319)
- Picea engelmannii x Picea glauca (Hybrid white spruce): TPS-Far/Oci, (E,E)-alpha-farnesene synthase (F2XF99; experimental; PMID:21385377)
- Pinus taeda (Loblolly pine): PT5, Alpha-farnesene synthase (Q84KL5; experimental; PMID:12623076)
- Ricinus communis (Castor bean): TPS7, Alpha-farnesene synthase (B9RXW0; experimental; PMID:22459969)

Literature: PMID:21385377, PMID:19516075, PMID:27790999, PMID:30254228, PMID:14740213
